EC 2.1.1.163: demethylmenaquinone methyltransferase

Reaction catalysed:
- a 2-demethylmenaquinol + S-adenosyl-L-methionine = a menaquinol + S-adenosyl-L-homocysteine + H(+)
Other names: 2-demethylmenaquinone methyltransferase; 2-heptaprenyl-1,4-naphthoquinone methyltransferase; demethylmenaquinone C-methylase
Comments:
- The enzyme catalyzes the last step in menaquinone biosynthesis.
- It is able to accept substrates with varying polyprenyl side chain length (the chain length is determined by polyprenyl diphosphate synthase).
- The enzyme from Escherichia coli also catalyzes the conversion of 2-methoxy-6-octaprenyl-1,4-benzoquinone to 5-methoxy-2-methyl-3-octaprenyl-1,4-benzoquinone during the biosynthesis of ubiquinone.
- The enzyme probably acts on menaquinol rather than menaquinone.
Class: Transferases (EC 2.-.-.-) > Transferring one-carbon groups (EC 2.1.-.-) > Methyltransferases (EC 2.1.1.-)
Rhea reactions: 6-methoxy-2-all-trans-octaprenyl-1,4-benzoquinone + S-adenosyl-L-methionine = 2-methoxy-5-methyl-6-all-trans-octaprenyl-1,4-benzoquinone + S-adenosyl-L-homocysteine + H(+) (RHEA:26462); a 2-demethylmenaquinone + S-adenosyl-L-methionine = a menaquinone + S-adenosyl-L-homocysteine + H(+) (RHEA:26466); 2-demethylmenaquinol-8 + S-adenosyl-L-methionine = menaquinol-8 + S-adenosyl-L-homocysteine + H(+) (RHEA:30063); 2-demethylmenaquinol-7 + S-adenosyl-L-methionine = menaquinol-7 + S-adenosyl-L-homocysteine + H(+) (RHEA:33255); a 2-demethylmenaquinol + S-adenosyl-L-methionine = a menaquinol + S-adenosyl-L-homocysteine + H(+) (RHEA:42640); 2-demethylmenaquinol-6 + S-adenosyl-L-methionine = menaquinol-6 + S-adenosyl-L-homocysteine + H(+) (RHEA:44776); 2-demethylmenaquinol-9 + S-adenosyl-L-methionine = menaquinol-9 + S-adenosyl-L-homocysteine + H(+) (RHEA:44780); 2-demethylmenaquinol-10 + S-adenosyl-L-methionine = menaquinol-10 + S-adenosyl-L-homocysteine + H(+) (RHEA:44784); 2-demethylmenaquinol-11 + S-adenosyl-L-methionine = menaquinol-11 + S-adenosyl-L-homocysteine + H(+) (RHEA:44788); 2-demethylmenaquinol-12 + S-adenosyl-L-methionine = menaquinol-12 + S-adenosyl-L-homocysteine + H(+) (RHEA:44792); 2-demethylmenaquinol-13 + S-adenosyl-L-methionine = menaquinol-13 + S-adenosyl-L-homocysteine + H(+) (RHEA:44796)
Pathways recorded on its proteins:
- Quinol/quinone metabolism; menaquinone biosynthesis; menaquinol from 1,4-dihydroxy-2-naphthoate (387)
- Cofactor biosynthesis; ubiquinone biosynthesis (269)

Swiss-Prot proteins (387 in 387 organisms):
- Acidiphilium cryptum (strain JF-5): ubiE (A5FZ96)
- Agrobacterium fabrum (strain C58 / ATCC 33970) (Agrobacterium tumefaciens (strain C58)): ubiE (Q8UIH5)
- Alkalihalophilus pseudofirmus (strain ATCC BAA-2126 / JCM 17055 / OF4) (Bacillus pseudofirmus): menG (P94298)
- Anoxybacillus flavithermus (strain DSM 21510 / WK1): menG (B7GHP8)
- Azotobacter vinelandii (strain DJ / ATCC BAA-1303): ubiE (C1DHS2)
- Bacillus anthracis: menG (Q81SW0)
- Bacillus anthracis (strain A0248): menG (C3P5A0)
- Bacillus anthracis (strain CDC 684 / NRRL 3495): menG (C3L8S6)
- Bacillus cereus (strain 03BB102): menG (C1EN10)
- Bacillus cereus (strain AH187): menG (B7HL23)
- Bacillus cereus (strain AH820): menG (B7JGZ8)
- Bacillus cereus (strain ATCC 10987 / NRS 248): menG (Q73AY2)
- Bacillus cereus (strain ATCC 14579 / DSM 31 / CCUG 7414 / JCM 2152 / NBRC 15305 / NCIMB 9373 / NCTC 2599 / NRRL B-3711): menG (Q81FQ6)
- Bacillus cereus (strain B4264): menG (B7HHR7)
- Bacillus cereus (strain G9842): menG (B7IP91)
- Bacillus cereus (strain Q1): menG (B9IVN5)
- Bacillus cereus (strain ZK / E33L): menG (Q63DL9)
- Bacillus cytotoxicus (strain DSM 22905 / CIP 110041 / 391-98 / NVH 391-98): menG (A7GN50)
- Bacillus licheniformis (strain ATCC 14580 / DSM 13 / JCM 2505 / CCUG 7422 / NBRC 12200 / NCIMB 9375 / NCTC 10341 / NRRL NRS-1264 / Gibson 46): menG (Q65I24)
- Bacillus mycoides (strain KBAB4) (Bacillus weihenstephanensis): menG (A9VMC2)
- Bacillus pumilus (strain SAFR-032): menG (A8FEK9)
- Bacillus subtilis (strain 168): menG (P31113)
- Bacillus thuringiensis subsp. konkukian (strain 97-27): menG (Q6HL42)
- Bacillus velezensis (strain DSM 23117 / BGSC 10A6 / LMG 26770 / FZB42) (Bacillus amyloliquefaciens subsp. plantarum): menG (A7Z627)
- Bacteroides fragilis (strain ATCC 25285 / DSM 2151 / CCUG 4856 / JCM 11019 / LMG 10263 / NCTC 9343 / Onslow / VPI 2553 / EN-2): menG (Q5LH04)
- Bacteroides fragilis (strain YCH46): menG (Q64XV8)
- Bacteroides thetaiotaomicron (strain ATCC 29148 / DSM 2079 / JCM 5827 / CCUG 10774 / NCTC 10582 / VPI-5482 / E50): menG (Q8A005)
- Bartonella bacilliformis (strain ATCC 35685 / KC583 / Herrer 020/F12,63): ubiE (A1UUE1)
- Bartonella henselae (strain ATCC 49882 / DSM 28221 / CCUG 30454 / Houston 1) (Rochalimaea henselae): ubiE (Q6G577)
- Bartonella quintana (strain Toulouse) (Rochalimaea quintana): ubiE (Q6G1I2)
- Bartonella tribocorum (strain DSM 28219 / CCUG 45778 / CIP 105476 / IBS 506): ubiE (A9ILA7)
- Bdellovibrio bacteriovorus (strain ATCC 15356 / DSM 50701 / NCIMB 9529 / HD100): ubiE (Q6MHQ3)
- Beutenbergia cavernae (strain ATCC BAA-8 / DSM 12333 / CCUG 43141 / JCM 11478 / NBRC 16432 / NCIMB 13614 / HKI 0122): menG (C5C0T0)
- Blochmanniella floridana: ubiE (Q7VRJ1)
- Blochmanniella pennsylvanica (strain BPEN): ubiE (Q491V7)
- Bordetella avium (strain 197N): ubiE (Q2KUG1)
- Bordetella bronchiseptica (strain ATCC BAA-588 / NCTC 13252 / RB50) (Alcaligenes bronchisepticus): ubiE (Q7WF12)
- Bordetella parapertussis (strain 12822 / ATCC BAA-587 / NCTC 13253): ubiE (Q7W3N6)
- Bordetella pertussis (strain Tohama I / ATCC BAA-589 / NCTC 13251): ubiE (Q7W0H1)
- Bradyrhizobium diazoefficiens (strain JCM 10833 / BCRC 13528 / IAM 13628 / NBRC 14792 / USDA 110): ubiE (Q89WD0)
- Bradyrhizobium sp. (strain BTAi1 / ATCC BAA-1182): ubiE (A5E888)
- Bradyrhizobium sp. (strain ORS 278): ubiE (A4YJH0)
- Brucella abortus (strain 2308): ubiE (Q2YJM4)
- Brucella abortus (strain S19): ubiE (B2SC50)
- Brucella abortus biovar 1 (strain 9-941): ubiE (Q576Q0)
- Brucella anthropi (strain ATCC 49188 / DSM 6882 / CCUG 24695 / JCM 21032 / LMG 3331 / NBRC 15819 / NCTC 12168 / Alc 37) (Ochrobactrum anthropi): ubiE (A6WYI0)
- Brucella canis (strain ATCC 23365 / NCTC 10854 / RM-666): ubiE (A9MCZ2)
- Brucella melitensis biotype 1 (strain ATCC 23456 / CCUG 17765 / NCTC 10094 / 16M): ubiE (Q8YDE4)
- Brucella melitensis biotype 2 (strain ATCC 23457): ubiE (C0RMK3)
- Brucella suis (strain ATCC 23445 / NCTC 10510): ubiE (A9WW74)
- Brucella suis biovar 1 (strain 1330): ubiE (Q8FUZ3)
- Burkholderia ambifaria (strain ATCC BAA-244 / DSM 16087 / CCUG 44356 / LMG 19182 / AMMD) (Burkholderia cepacia (strain AMMD)): ubiE (Q0BBY4)
- Burkholderia ambifaria (strain MC40-6): ubiE (B1YWF9)
- Burkholderia cenocepacia (strain ATCC BAA-245 / DSM 16553 / LMG 16656 / NCTC 13227 / J2315 / CF5610) (Burkholderia cepacia (strain J2315)): ubiE (B4EBC4)
- Burkholderia cenocepacia (strain HI2424): ubiE (A0KAF5)
- Burkholderia lata (strain ATCC 17760 / DSM 23089 / LMG 22485 / NCIMB 9086 / R18194 / 383): ubiE (Q39D13)
- Burkholderia mallei (strain ATCC 23344): ubiE (Q62MP4)
- Burkholderia mallei (strain NCTC 10229): ubiE (A2S8L1)
- Burkholderia mallei (strain NCTC 10247): ubiE (A3MNT8)
- Burkholderia mallei (strain SAVP1): ubiE (A1V753)
- Burkholderia multivorans (strain ATCC 17616 / 249): ubiE (A9AFC0)
- Burkholderia orbicola (strain AU 1054): ubiE (Q1BTN4)
- Burkholderia orbicola (strain MC0-3): ubiE (B1JYJ6)
- Burkholderia pseudomallei (strain 1106a): ubiE (A3NRJ4)
- Burkholderia pseudomallei (strain 1710b): ubiE (Q3JVZ6)
- Burkholderia pseudomallei (strain 668): ubiE (A3N5U8)
- Burkholderia pseudomallei (strain K96243): ubiE (Q63XA0)
- Burkholderia thailandensis (strain ATCC 700388 / DSM 13276 / CCUG 48851 / CIP 106301 / E264): ubiE (Q2T139)
- Burkholderia vietnamiensis (strain G4 / LMG 22486) (Burkholderia cepacia (strain R1808)): ubiE (A4JHS6)
- Campylobacter jejuni (strain RM1221): ubiE (Q5HWE7)
- Campylobacter jejuni subsp. jejuni serotype O:2 (strain ATCC 700819 / NCTC 11168): ubiE (Q9PIH5)
- Campylobacter jejuni subsp. jejuni serotype O:23/36 (strain 81-176): ubiE (A1VY43)
- Campylobacter jejuni subsp. jejuni serotype O:6 (strain 81116 / NCTC 11828): ubiE (A8FKB3)
- Caulobacter sp. (strain K31): ubiE (B0T7D0)
- Caulobacter vibrioides (strain ATCC 19089 / CIP 103742 / CB 15) (Caulobacter crescentus): ubiE (Q9A258)
- Caulobacter vibrioides (strain NA1000 / CB15N) (Caulobacter crescentus): ubiE (B8GVY5)
- Cellvibrio japonicus (strain Ueda107) (Pseudomonas fluorescens subsp. cellulosa): ubiE (B3PH48)
- Cereibacter sphaeroides (strain ATCC 17023 / DSM 158 / JCM 6121 / CCUG 31486 / LMG 2827 / NBRC 12203 / NCIMB 8253 / ATH 2.4.1.) (Rhodobacter sphaeroides): ubiE (Q3IY65)
- Cereibacter sphaeroides (strain ATCC 17025 / ATH 2.4.3) (Rhodobacter sphaeroides): ubiE (A4WVR7)
- Cereibacter sphaeroides (strain ATCC 17029 / ATH 2.4.9) (Rhodobacter sphaeroides): ubiE (A3PFL1)
- Cereibacter sphaeroides (strain KD131 / KCTC 12085) (Rhodobacter sphaeroides): ubiE (B9KQJ8)
- Chlamydia caviae (strain ATCC VR-813 / DSM 19441 / 03DC25 / GPIC) (Chlamydophila caviae): menG (Q81ZV1)
- Chlamydia felis (strain Fe/C-56) (Chlamydophila felis): menG (Q253I8)
- Chlamydia muridarum (strain MoPn / Nigg): menG (Q9PJW4)
- Chlamydia pneumoniae (Chlamydophila pneumoniae): menG (Q9K2B6)
- Chlamydia trachomatis serovar A (strain ATCC VR-571B / DSM 19440 / HAR-13): menG (Q3KLS2)
- Chlamydia trachomatis serovar D (strain ATCC VR-885 / DSM 19411 / UW-3/Cx): menG (O84435)
- Chlamydia trachomatis serovar L2 (strain ATCC VR-902B / DSM 19102 / 434/Bu): menG (B0B800)
- Chlamydia trachomatis serovar L2b (strain UCH-1/proctitis): menG (B0BC65)
- Chlorobaculum parvum (strain DSM 263 / NCIMB 8327) (Chlorobium vibrioforme subsp. thiosulfatophilum): menG (B3QLI9)
- Chlorobaculum tepidum (strain ATCC 49652 / DSM 12025 / NBRC 103806 / TLS) (Chlorobium tepidum): menG (Q8KF69)
- Chromobacterium violaceum (strain ATCC 12472 / DSM 30191 / JCM 1249 / CCUG 213 / NBRC 12614 / NCIMB 9131 / NCTC 9757 / MK): ubiE (Q7NZD3)
- Citrifermentans bemidjiense (strain ATCC BAA-1014 / DSM 16622 / JCM 12645 / Bem) (Geobacter bemidjiensis): ubiE (B5EFL1)
- Citrobacter koseri (strain ATCC BAA-895 / CDC 4225-83 / SGSC4696): ubiE (A8ACY2)
- Clavibacter sepedonicus (Clavibacter michiganensis subsp. sepedonicus): menG (B0RCZ0)
- Corynebacterium aurimucosum (strain ATCC 700975 / DSM 44827 / CIP 107346 / CN-1) (Corynebacterium nigricans): menG (C3PKL1)
- Corynebacterium efficiens (strain DSM 44549 / YS-314 / AJ 12310 / JCM 11189 / NBRC 100395): menG (Q8FSB3)
- Corynebacterium glutamicum (strain ATCC 13032 / DSM 20300 / JCM 1318 / BCRC 11384 / CCUG 27702 / LMG 3730 / NBRC 12168 / NCIMB 10025 / NRRL B-2784 / 534): menG (Q8NT39)
- Corynebacterium glutamicum (strain R): menG (A4QBE5)
- Corynebacterium kroppenstedtii (strain DSM 44385 / JCM 11950 / CIP 105744 / CCUG 35717): menG (C4LL93)
- Corynebacterium urealyticum (strain ATCC 43042 / DSM 7109): menG (B1VEN4)
- Coxiella burnetii (strain CbuG_Q212) (Coxiella burnetii (strain Q212)): ubiE (B6J3P6)
- Coxiella burnetii (strain CbuK_Q154) (Coxiella burnetii (strain Q154)): ubiE (B6J676)
- Coxiella burnetii (strain Dugway 5J108-111): ubiE (A9KD75)
- Coxiella burnetii (strain RSA 331 / Henzerling II): ubiE (A9N9F4)
- Coxiella burnetii (strain RSA 493 / Nine Mile phase I): ubiE (Q83A90)
- Cronobacter sakazakii (strain ATCC BAA-894) (Enterobacter sakazakii): ubiE (A7MQL7)
- Cupriavidus metallidurans (strain ATCC 43123 / DSM 2839 / NBRC 102507 / CH34) (Ralstonia metallidurans): ubiE (Q1LRG9)
- Cupriavidus necator (strain ATCC 17699 / DSM 428 / KCTC 22496 / NCIMB 10442 / H16 / Stanier 337) (Ralstonia eutropha): ubiE (Q0KEH6)
- Cupriavidus pinatubonensis (strain JMP 134 / LMG 1197) (Cupriavidus necator (strain JMP 134)): ubiE (Q475X0)
- Cupriavidus taiwanensis (strain DSM 17343 / BCRC 17206 / CCUG 44338 / CIP 107171 / LMG 19424 / R1) (Ralstonia taiwanensis (strain LMG 19424)): ubiE (B2AH07)
- Deinococcus radiodurans (strain ATCC 13939 / DSM 20539 / JCM 16871 / CCUG 27074 / LMG 4051 / NBRC 15346 / NCIMB 9279 / VKM B-1422 / R1): menG (Q9RRT0)
- Desulfitobacterium hafniense (strain Y51): menG (Q24W96)
- Desulfotalea psychrophila (strain LSv54 / DSM 12343): ubiE (Q6ANL3)
- Dinoroseobacter shibae (strain DSM 16493 / NCIMB 14021 / DFL 12): ubiE (A8LNK7)
- Ectopseudomonas mendocina (strain ymp) (Pseudomonas mendocina): ubiE (A4XPM7)
- Ectopseudomonas oleovorans (Pseudomonas oleovorans): ubiE (Q9Z5E9)
- Edwardsiella ictaluri (strain 93-146): ubiE (C5BCA4)
- Enterobacter sp. (strain 638): ubiE (A4WFY5)
- Erwinia tasmaniensis (strain DSM 17950 / CFBP 7177 / CIP 109463 / NCPPB 4357 / Et1/99): ubiE (B2VG41)
- Escherichia coli (strain 55989 / EAEC): ubiE (B7L996)
- Escherichia coli (strain ATCC 8739 / DSM 1576 / NBRC 3972 / NCIMB 8545 / WDCM 00012 / Crooks): ubiE (B1IW72)
- Escherichia coli (strain K12 / DH10B): ubiE (B1XAJ7)
- Escherichia coli (strain K12 / MC4100 / BW2952): ubiE (C5A009)
- Escherichia coli (strain K12): ubiE (P0A887)
- Escherichia coli (strain SE11): ubiE (B6I4H5)
- Escherichia coli (strain SMS-3-5 / SECEC): ubiE (B1LM21)
- Escherichia coli (strain UTI89 / UPEC): ubiE (Q1R477)
- Escherichia coli O127:H6 (strain E2348/69 / EPEC): ubiE (B7UNG3)
- Escherichia coli O139:H28 (strain E24377A / ETEC): ubiE (A7ZU40)
- Escherichia coli O157:H7: ubiE (P0A888)
- Escherichia coli O157:H7 (strain EC4115 / EHEC): ubiE (B5YY82)
- Escherichia coli O17:K52:H18 (strain UMN026 / ExPEC): ubiE (B7NFD6)
- Escherichia coli O1:K1 / APEC: ubiE (A1AI22)
- Escherichia coli O45:K1 (strain S88 / ExPEC): ubiE (B7MHC0)
- Escherichia coli O6:H1 (strain CFT073 / ATCC 700928 / UPEC): ubiE (Q8FBJ0)
- Escherichia coli O6:K15:H31 (strain 536 / UPEC): ubiE (Q0TAM1)
- Escherichia coli O7:K1 (strain IAI39 / ExPEC): ubiE (B7NV33)
- Escherichia coli O8 (strain IAI1): ubiE (B7M638)
- Escherichia coli O81 (strain ED1a): ubiE (B7N2E1)
- Escherichia coli O9:H4 (strain HS): ubiE (A8A6U0)
- Escherichia fergusonii (strain ATCC 35469 / DSM 13698 / CCUG 18766 / IAM 14443 / JCM 21226 / LMG 7866 / NBRC 102419 / NCTC 12128 / CDC 0568-73): ubiE (B7LU01)
- Francisella philomiragia subsp. philomiragia (strain ATCC 25017 / CCUG 19701 / FSC 153 / O#319-036): ubiE (B0TZP1)
- Francisella tularensis subsp. holarctica (strain FTNF002-00 / FTA): ubiE (A7NAA1)
- Francisella tularensis subsp. holarctica (strain LVS): ubiE (Q2A524)
- Francisella tularensis subsp. holarctica (strain OSU18): ubiE (Q0BNE2)
- Francisella tularensis subsp. mediasiatica (strain FSC147): ubiE (B2SFA2)
- Francisella tularensis subsp. novicida (strain ATCC 15482 / CCUG 33449 / U112): ubiE (A0Q549)
- Francisella tularensis subsp. tularensis (strain FSC 198): ubiE (Q14GU4)
- Francisella tularensis subsp. tularensis (strain SCHU S4 / Schu 4): ubiE (Q5NFE1)
- Francisella tularensis subsp. tularensis (strain WY96-3418): ubiE (A4IXH9)
- Geobacillus kaustophilus (strain HTA426): menG (Q5KXU0)
- Geobacillus sp. (strain WCH70): menG (C5D3E5)
- Geobacillus stearothermophilus (Bacillus stearothermophilus): menG (O86169)
- Geobacter sp. (strain M21): ubiE (C6E4U6)
- Geobacter sulfurreducens (strain ATCC 51573 / DSM 12127 / PCA): ubiE (Q74EU2)
- Geotalea daltonii (strain DSM 22248 / JCM 15807 / FRC-32) (Geobacter daltonii): ubiE (B9LZA9)
- Geotalea uraniireducens (strain Rf4) (Geobacter uraniireducens): ubiE (A5GA37)
- Gillisella ampelina (strain ATCC BAA-846 / DSM 112012 / S4) (Agrobacterium vitis): ubiE (B9JZF4)
- Haemophilus ducreyi (strain 35000HP / ATCC 700724): ubiE (P59911)
- Hahella chejuensis (strain KCTC 2396): ubiE (Q2SN12)
- Halalkalibacterium halodurans (strain ATCC BAA-125 / DSM 18197 / FERM 7344 / JCM 9153 / C-125) (Bacillus halodurans): menG (Q9KCC4)
- Hydrogenovibrio crunogenus (strain DSM 25203 / XCL-2) (Thiomicrospira crunogena): ubiE (Q31IM5)
- Idiomarina loihiensis (strain ATCC BAA-735 / DSM 15497 / L2-TR): ubiE (Q5QYG2)
- Klebsiella pneumoniae subsp. pneumoniae (strain ATCC 700721 / MGH 78578): ubiE (A6TGL3)
- Klebsiella variicola (strain 342) (Klebsiella pneumoniae): ubiE (B5XYI1)
- Lactiplantibacillus plantarum (strain ATCC BAA-793 / NCIMB 8826 / WCFS1) (Lactobacillus plantarum): menG (Q88SI6)
- Lactobacillus johnsonii (strain CNCM I-12250 / La1 / NCC 533): menG (Q74LY0)
- Lactococcus lactis subsp. lactis (strain IL1403) (Streptococcus lactis): menG (P49016)
- Laribacter hongkongensis (strain HLHK9): ubiE (C1DCV3)
- Legionella pneumophila (strain Corby): ubiE (A5II90)
- Legionella pneumophila (strain Lens): ubiE (Q5WSQ8)
- Legionella pneumophila (strain Paris): ubiE (Q5X0X6)
- Legionella pneumophila subsp. pneumophila (strain Philadelphia 1 / ATCC 33152 / DSM 7513): ubiE (Q5ZRH9)
- Leptospira interrogans serogroup Icterohaemorrhagiae serovar Lai (strain 56601): menG (Q8EXJ3)
- Leptospira interrogans serogroup Icterohaemorrhagiae serovar copenhageni (strain Fiocruz L1-130): menG (Q75FL1)
- Listeria innocua serovar 6a (strain ATCC BAA-680 / CLIP 11262): menG (P67056)
- Listeria monocytogenes serotype 4a (strain HCC23): menG (B8DBZ5)
- Listeria monocytogenes serotype 4b (strain CLIP80459): menG (C1KWN1)
- Listeria monocytogenes serotype 4b (strain F2365): menG (Q71Y84)
- Listeria monocytogenes serovar 1/2a (strain ATCC BAA-679 / EGD-e): menG (P67055)
- Listeria welshimeri serovar 6b (strain ATCC 35897 / DSM 20650 / CCUG 15529 / CIP 8149 / NCTC 11857 / SLCC 5334 / V8): menG (A0AK43)
- Lysinibacillus sphaericus (strain C3-41): menG (B1HTA6)
- Marinomonas sp. (strain MWYL1): ubiE (A6VTA1)
- Mesorhizobium japonicum (strain LMG 29417 / CECT 9101 / MAFF 303099) (Mesorhizobium loti (strain MAFF 303099)): ubiE (Q98GV1)
- Methylobacterium nodulans (strain LMG 21967 / CNCM I-2342 / ORS 2060): ubiE (B8IJ00)
- Methylococcus capsulatus (strain ATCC 33009 / NCIMB 11132 / Bath): ubiE (Q606J9)
- Micrococcus luteus (Micrococcus lysodeikticus): menG (O66128)
- Mycobacterium bovis (strain ATCC BAA-935 / AF2122/97): menG (P0A639)
- Mycobacterium bovis (strain BCG / Pasteur 1173P2): menG (A1KG35)
- Mycobacterium bovis (strain BCG / Tokyo 172 / ATCC 35737 / TMC 1019): menG (C1AKN8)
- Mycobacterium leprae (strain TN): menG (Q9CBA8)
- Mycobacterium marinum (strain ATCC BAA-535 / M): menG (B2HRQ2)
- Mycobacterium sp. (strain JLS): menG (A3PUJ1)
- Mycobacterium sp. (strain KMS): menG (A1UAY5)
- Mycobacterium sp. (strain MCS): menG (Q1BE01)
- Mycobacterium tuberculosis (strain ATCC 25177 / H37Ra): menG (A5TZT8)
- Mycobacterium tuberculosis (strain ATCC 25618 / H37Rv): menG (P9WFR3)
- Mycobacterium tuberculosis (strain CDC 1551 / Oshkosh): menG (P9WFR2)
- Mycobacterium ulcerans (strain Agy99): menG (A0PLV5)
- Mycobacteroides abscessus (strain ATCC 19977 / DSM 44196 / CCUG 20993 / CIP 104536 / JCM 13569 / NCTC 13031 / TMC 1543 / L948) (Mycobacterium abscessus): menG (B1MHC3)
- Mycolicibacterium gilvum (strain PYR-GCK) (Mycobacterium gilvum (strain PYR-GCK)): menG (A4T183)
- Mycolicibacterium paratuberculosis (strain ATCC BAA-968 / K-10) (Mycobacterium paratuberculosis): menG (Q73SL8)
- Mycolicibacterium smegmatis (strain ATCC 700084 / mc(2)155) (Mycobacterium smegmatis): menG (A0QRH1)
- Mycolicibacterium vanbaalenii (strain DSM 7251 / JCM 13017 / BCRC 16820 / KCTC 9966 / NRRL B-24157 / PYR-1) (Mycobacterium vanbaalenii): menG (A1T3S1)
- Neisseria gonorrhoeae (strain ATCC 700825 / FA 1090): ubiE (Q5F9R9)
- Neisseria gonorrhoeae (strain NCCP11945): ubiE (B4RK11)
- Neisseria meningitidis serogroup A / serotype 4A (strain DSM 15465 / Z2491): ubiE (Q9JV83)
- Neisseria meningitidis serogroup B (strain ATCC BAA-335 / MC58): ubiE (Q9K075)
- Neisseria meningitidis serogroup C (strain 053442): ubiE (A9M3A0)
- Neisseria meningitidis serogroup C / serotype 2a (strain ATCC 700532 / DSM 15464 / FAM18): ubiE (A1KT06)
- Nitrobacter hamburgensis (strain DSM 10229 / NCIMB 13809 / X14): ubiE (Q1QS47)
- Nitrosomonas europaea (strain ATCC 19718 / CIP 103999 / KCTC 2705 / NBRC 14298): ubiE (Q81ZZ8)
- Nitrosospira multiformis (strain ATCC 25196 / NCIMB 11849 / C 71): ubiE (Q2Y6R0)
- Nocardia farcinica (strain IFM 10152): menG (Q5YPB0)
- Nocardioides sp. (strain ATCC BAA-499 / JS614): menG (A1SE26)
- Oceanobacillus iheyensis (strain DSM 14371 / CIP 107618 / JCM 11309 / KCTC 3954 / HTE831): menG (Q8CWG0)
- Paenarthrobacter aurescens (strain TC1): menG (A1R990)
- Paraburkholderia phymatum (strain DSM 17167 / CIP 108236 / LMG 21445 / STM815) (Burkholderia phymatum): ubiE (B2JCU8)
- Paraburkholderia phytofirmans (strain DSM 17436 / LMG 22146 / PsJN) (Burkholderia phytofirmans): ubiE (B2SX35)
- Paraburkholderia xenovorans (strain LB400): ubiE (Q145P0)
- Paracoccus denitrificans (strain Pd 1222): ubiE (A1BAN1)
- Parafrankia sp. (strain EAN1pec): menG (A8LCA4)
- Pasteurella multocida (strain Pm70): ubiE (Q9CKD6)
- Pectobacterium atrosepticum (strain SCRI 1043 / ATCC BAA-672) (Erwinia carotovora subsp. atroseptica): ubiE (Q6DAQ7)
- Pectobacterium carotovorum subsp. carotovorum (strain PC1): ubiE (C6DI77)
- Phenylobacterium zucineum (strain HLK1): ubiE (B4RC42)
- Phocaeicola vulgatus (strain ATCC 8482 / DSM 1447 / JCM 5826 / CCUG 4940 / NBRC 14291 / NCTC 11154) (Bacteroides vulgatus): menG (A6L3D5)
- Photorhabdus laumondii subsp. laumondii (strain DSM 15139 / CIP 105565 / TT01) (Photorhabdus luminescens subsp. laumondii): ubiE (Q7MZ81)
- Porphyromonas gingivalis (strain ATCC 33277 / DSM 20709 / CIP 103683 / JCM 12257 / NCTC 11834 / 2561): menG (B2RJE9)
- Porphyromonas gingivalis (strain ATCC BAA-308 / W83): menG (Q7MVR7)
- Proteus mirabilis (strain HI4320): ubiE (B4EWC9)
- Protochlamydia amoebophila (strain UWE25): menG (Q6MCB5)
- Pseudoalteromonas translucida (strain TAC 125): ubiE (Q3IJV7)
- Pseudomonas aeruginosa (strain ATCC 15692 / DSM 22644 / CIP 104116 / JCM 14847 / LMG 12228 / 1C / PRS 101 / PAO1): ubiE (Q9HUC0)
- Pseudomonas aeruginosa (strain LESB58): ubiE (B7V3F6)
- Pseudomonas aeruginosa (strain UCBPP-PA14): ubiE (Q02EV4)
- Pseudomonas entomophila (strain DSM 28517 / CCUG 61470 / CECT 7985 / L48): ubiE (Q1I3T0)
- Pseudomonas fluorescens (strain Pf0-1): ubiE (Q3KJC5)
- Pseudomonas fluorescens (strain SBW25): ubiE (C3K8U4)
- Pseudomonas paraeruginosa (strain DSM 24068 / PA7) (Pseudomonas aeruginosa (strain PA7)): ubiE (A6VDI6)
- Pseudomonas putida (Arthrobacter siderocapsulatus): ubiE (Q9Z439)
- Pseudomonas putida (strain ATCC 47054 / DSM 6125 / CFBP 8728 / NCIMB 11950 / KT2440): ubiE (Q88D17)
- Pseudomonas putida (strain ATCC 700007 / DSM 6899 / JCM 31910 / BCRC 17059 / LMG 24140 / F1): ubiE (A5WA45)
- Pseudomonas putida (strain GB-1): ubiE (B0KM36)
- Pseudomonas putida (strain W619): ubiE (B1J2S8)
- Pseudomonas savastanoi pv. phaseolicola (strain 1448A / Race 6) (Pseudomonas syringae pv. phaseolicola (strain 1448A / Race 6)): ubiE (Q48PJ4)
- Pseudomonas syringae pv. syringae (strain B728a): ubiE (Q4ZZG3)
- Pseudomonas syringae pv. tomato (strain ATCC BAA-871 / DC3000): ubiE (Q87UZ2)
- Psychromonas ingrahamii (strain DSM 17664 / CCUG 51855 / 37): ubiE (A1SRS4)
- Ralstonia nicotianae (strain ATCC BAA-1114 / GMI1000) (Ralstonia solanacearum): ubiE (Q8Y278)
- Ralstonia pickettii (strain 12J): ubiE (B2UFG8)
- Renibacterium salmoninarum (strain ATCC 33209 / DSM 20767 / JCM 11484 / NBRC 15589 / NCIMB 2235): menG (A9WRT1)
- Rhizobium etli (strain ATCC 51251 / DSM 11541 / JCM 21823 / NBRC 15573 / CFN 42): ubiE (Q2KDB0)
- Rhizobium etli (strain CIAT 652): ubiE (B3PZ92)
- Rhizobium johnstonii (strain DSM 114642 / LMG 32736 / 3841) (Rhizobium leguminosarum bv. viciae): ubiE (Q1MME0)
- Rhizobium leguminosarum bv. trifolii (strain WSM2304): ubiE (B5ZYK8)
- Rhizobium meliloti (strain 1021) (Ensifer meliloti) (Sinorhizobium meliloti): ubiE (Q92SK7)
- Rhizobium rhizogenes (strain K84 / ATCC BAA-868) (Agrobacterium radiobacter): ubiE (B9J7S8)
- Rhodopirellula baltica (strain DSM 10527 / NCIMB 13988 / SH1): menG (P59912)
- Rhodopseudomonas palustris (strain ATCC BAA-98 / CGA009): ubiE (Q6NDM2)
- Rhodopseudomonas palustris (strain BisB5): ubiE (Q13EN8)
- Rhodopseudomonas palustris (strain HaA2): ubiE (Q2J2H9)
- Rhodopseudomonas palustris (strain TIE-1): ubiE (B3Q619)
- Rickettsia africae (strain ESF-5): ubiE (C3PLF4)
- Rickettsia akari (strain Hartford): ubiE (A8GPI0)
- Rickettsia bellii (strain OSU 85-389): ubiE (A8GXR2)
- Rickettsia bellii (strain RML369-C): ubiE (Q1RJY5)
- Rickettsia canadensis (strain McKiel): ubiE (A8EZP4)
- Rickettsia conorii (strain ATCC VR-613 / Malish 7): ubiE (Q92GT5)
- Rickettsia felis (strain ATCC VR-1525 / URRWXCal2) (Rickettsia azadi): ubiE (Q4UMW4)
- Rickettsia massiliae (strain Mtu5): ubiE (A8F2G9)
- Rickettsia peacockii (strain Rustic): ubiE (C4K2K3)
- Rickettsia prowazekii (strain Madrid E): ubiE (Q9ZCP3)
- Rickettsia rickettsii (strain Iowa): ubiE (B0BUT9)
- Rickettsia rickettsii (strain Sheila Smith): ubiE (A8GT99)
- Rickettsia typhi (strain ATCC VR-144 / Wilmington): ubiE (Q68W57)
- Roseiflexus castenholzii (strain DSM 13941 / HLO8): menG (A7NF26)
- Roseiflexus sp. (strain RS-1): menG (A5UVB2)
- Roseobacter denitrificans (strain ATCC 33942 / OCh 114) (Erythrobacter sp. (strain OCh 114)) (Roseobacter denitrificans): ubiE (Q16DL1)
- Rubrivivax gelatinosus (strain NBRC 100245 / IL144): ubiE (Q9JPD1)
- Ruegeria sp. (strain TM1040) (Silicibacter sp.): ubiE (Q1GC56)
- Saccharophagus degradans (strain 2-40 / ATCC 43961 / DSM 17024): ubiE (Q21H69)
- Salmonella agona (strain SL483): ubiE (B5EZU8)
- Salmonella arizonae (strain ATCC BAA-731 / CDC346-86 / RSK2980): ubiE (A9MIY3)
- Salmonella choleraesuis (strain SC-B67): ubiE (Q57HN8)
- Salmonella dublin (strain CT_02021853): ubiE (B5FNW6)
- Salmonella enteritidis PT4 (strain P125109): ubiE (B5QW73)
- Salmonella gallinarum (strain 287/91 / NCTC 13346): ubiE (B5RFM8)
- Salmonella heidelberg (strain SL476): ubiE (B4TBR3)
- Salmonella newport (strain SL254): ubiE (B4SZ73)
- Salmonella paratyphi A (strain AKU_12601): ubiE (B5BIX9)
- Salmonella paratyphi A (strain ATCC 9150 / SARB42): ubiE (Q5PKP4)
- Salmonella paratyphi B (strain ATCC BAA-1250 / SPB7): ubiE (A9MY97)
- Salmonella paratyphi C (strain RKS4594): ubiE (C0Q3E1)
- Salmonella schwarzengrund (strain CVM19633): ubiE (B4TNX9)
- Salmonella typhi: ubiE (P0A2K6)
- Salmonella typhimurium (strain LT2 / SGSC1412 / ATCC 700720): ubiE (P0A2K5)
- Serratia proteamaculans (strain 568): ubiE (A8G8B8)
- Shewanella amazonensis (strain ATCC BAA-1098 / SB2B): ubiE (A1SAJ8)
- Shewanella baltica (strain OS155 / ATCC BAA-1091): ubiE (A3D9F2)
- Shewanella baltica (strain OS185): ubiE (A6WIE9)
- Shewanella baltica (strain OS195): ubiE (A9KYL8)
- Shewanella baltica (strain OS223): ubiE (B8E6B6)
- Shewanella denitrificans (strain OS217 / ATCC BAA-1090 / DSM 15013): ubiE (Q12S23)
- Shewanella frigidimarina (strain NCIMB 400): ubiE (Q088H8)
- Shewanella halifaxensis (strain HAW-EB4): ubiE (B0TJ16)
- Shewanella loihica (strain ATCC BAA-1088 / PV-4): ubiE (A3QIE1)
- Shewanella oneidensis (strain ATCC 700550 / JCM 31522 / CIP 106686 / LMG 19005 / NCIMB 14063 / MR-1): ubiE (Q8E9R7)
- Shewanella pealeana (strain ATCC 700345 / ANG-SQ1): ubiE (A8H966)
- Shewanella piezotolerans (strain WP3 / JCM 13877): ubiE (B8CI06)
- Shewanella putrefaciens (strain CN-32 / ATCC BAA-453): ubiE (A4Y2Q5)
- Shewanella sediminis (strain HAW-EB3): ubiE (A8G0S7)
- Shewanella sp. (strain ANA-3): ubiE (A0L1M4)
- Shewanella sp. (strain MR-4): ubiE (Q0HEA1)
- Shewanella sp. (strain MR-7): ubiE (Q0HZP7)
- Shewanella sp. (strain W3-18-1): ubiE (A1RP78)
- Shewanella woodyi (strain ATCC 51908 / MS32): ubiE (B1KR07)
- Shigella boydii serotype 18 (strain CDC 3083-94 / BS512): ubiE (B2TVI4)
- Shigella boydii serotype 4 (strain Sb227): ubiE (Q31UF3)
- Shigella dysenteriae serotype 1 (strain Sd197): ubiE (Q32A11)
- Shigella flexneri: ubiE (P0A889)
- Shigella flexneri serotype 5b (strain 8401): ubiE (Q0SZ25)
- Shigella sonnei (strain Ss046): ubiE (Q3YVD2)
- Shouchella clausii (strain KSM-K16) (Alkalihalobacillus clausii): menG (Q5WGT4)
- Sinorhizobium fredii (strain NBRC 101917 / NGR234): ubiE (C3MCY6)
- Sinorhizobium medicae (strain WSM419) (Ensifer medicae): ubiE (A6UFF7)
- Staphylococcus aureus (strain COL): menG (Q5HFV2)
- Staphylococcus aureus (strain JH1): menG (A6U1T9)
- Staphylococcus aureus (strain JH9): menG (A5ISZ9)
- Staphylococcus aureus (strain MRSA252): menG (Q6GGU0)
- Staphylococcus aureus (strain MSSA476): menG (Q6G992)
- Staphylococcus aureus (strain MW2): menG (P67063)
- Staphylococcus aureus (strain Mu3 / ATCC 700698): menG (A7X2H6)
- Staphylococcus aureus (strain Mu50 / ATCC 700699): menG (P67061)
- Staphylococcus aureus (strain N315): menG (P67062)
- Staphylococcus aureus (strain Newman): menG (A6QH20)
- Staphylococcus aureus (strain USA300 / TCH1516): menG (A8Z450)
- Staphylococcus aureus (strain bovine RF122 / ET3-1): menG (Q2YY85)
- Staphylococcus carnosus (strain TM300): menG (B9DNV5)
- Staphylococcus epidermidis (strain ATCC 12228 / FDA PCI 1200): menG (Q8CSH9)
- Staphylococcus epidermidis (strain ATCC 35984 / DSM 28319 / BCRC 17069 / CCUG 31568 / BM 3577 / RP62A): menG (Q5HP74)
- Staphylococcus haemolyticus (strain JCSC1435): menG (Q4L6H3)
- Staphylococcus saprophyticus subsp. saprophyticus (strain ATCC 15305 / DSM 20229 / NCIMB 8711 / NCTC 7292 / S-41): menG (Q49XS5)
- Stenotrophomonas maltophilia (strain K279a): ubiE (B2FUU6)
- Stenotrophomonas maltophilia (strain R551-3): ubiE (B4SJ34)
- Streptomyces avermitilis (strain ATCC 31267 / DSM 46492 / JCM 5070 / NBRC 14893 / NCIMB 12804 / NRRL 8165 / MA-4680): menG (Q81ZX2)
- Streptomyces coelicolor (strain ATCC BAA-471 / A3(2) / M145): menG (Q9XAP8)
- Streptomyces griseus subsp. griseus (strain JCM 4626 / CBS 651.72 / NBRC 13350 / KCC S-0626 / ISP 5235): menG (B1W525)
- Stutzerimonas stutzeri (strain A1501) (Pseudomonas stutzeri): ubiE (A4VGE5)
- Symbiobacterium thermophilum (strain DSM 24528 / JCM 14929 / IAM 14863 / T): menG (Q67LE6)
- Syntrophotalea carbinolica (strain DSM 2380 / NBRC 103641 / GraBd1) (Pelobacter carbinolicus): ubiE (Q3A209)
- Teredinibacter turnerae (strain ATCC 39867 / T7901): ubiE (C5BRL2)
- Thermobifida fusca (strain YX): menG (Q47LE2)
- Thermotoga maritima (strain ATCC 43589 / DSM 3109 / JCM 10099 / NBRC 100826 / MSB8): menG (Q9WZL2)
- Thermus thermophilus (strain ATCC BAA-163 / DSM 7039 / HB27): menG (Q72HI4)
- Thiobacillus denitrificans (strain ATCC 25259 / T1): ubiE (Q3SM81)
- Tropheryma whipplei (strain TW08/27) (Whipple's bacillus): menG (P67065)
- Tropheryma whipplei (strain Twist) (Whipple's bacillus): menG (P67064)
- Vibrio campbellii (strain ATCC BAA-1116): ubiE (A7MTX1)
- Vibrio cholerae serotype O1 (strain ATCC 39315 / El Tor Inaba N16961): ubiE (Q9KVQ6)
- Vibrio cholerae serotype O1 (strain ATCC 39541 / Classical Ogawa 395 / O395): ubiE (A5F4E5)
- Vibrio cholerae serotype O1 (strain M66-2): ubiE (C3LPS5)
- Vibrio parahaemolyticus serotype O3:K6 (strain RIMD 2210633): ubiE (Q87TH4)
- Vibrio vulnificus (strain CMCP6): ubiE (Q8DDP9)
- Vibrio vulnificus (strain YJ016): ubiE (Q7MQ33)
- Wigglesworthia glossinidia brevipalpis: ubiE (Q8D382)
- Wolbachia pipientis wMel: ubiE (Q73HZ4)
- Wolbachia sp. subsp. Drosophila simulans (strain wRi): ubiE (C0R2Q3)
- Xanthomonas campestris pv. campestris (strain ATCC 33913 / DSM 3586 / NCPPB 528 / LMG 568 / P 25): ubiE (Q8P558)
- Xanthomonas citri pv. citri (strain 306): ubiE (Q8PPP2)
- Xanthomonas oryzae pv. oryzae (strain MAFF 311018): ubiE (Q2NYW4)
- Xylella fastidiosa (strain 9a5c): ubiE (Q9PD92)
- Xylella fastidiosa (strain M12): ubiE (B0U6V1)
- Xylella fastidiosa (strain M23): ubiE (B2IA21)
- Xylella fastidiosa (strain Temecula1 / ATCC 700964): ubiE (Q87DI1)
- Yersinia enterocolitica serotype O:8 / biotype 1B (strain NCTC 13174 / 8081): ubiE (A1JIF2)
- Yersinia pestis: ubiE (Q8D1I3)
- Yersinia pestis (strain Pestoides F): ubiE (A4TR39)
- Yersinia pestis bv. Antiqua (strain Angola): ubiE (A9R431)
- Yersinia pestis bv. Antiqua (strain Antiqua): ubiE (Q1CBG0)
- Yersinia pestis bv. Antiqua (strain Nepal516): ubiE (Q1CNB4)
- Yersinia pseudotuberculosis serotype I (strain IP32953): ubiE (Q66FT0)
- Yersinia pseudotuberculosis serotype IB (strain PB1/+): ubiE (B2K0Y4)
- Yersinia pseudotuberculosis serotype O:1b (strain IP 31758): ubiE (A7FDE0)
- Yersinia pseudotuberculosis serotype O:3 (strain YPIII): ubiE (B1JP75)
- Zymomonas mobilis subsp. mobilis (strain ATCC 31821 / ZM4 / CP4): ubiE (Q9X3X2)
